MNXR171564: reaction in the MetaNetX namespace

Reaction: a 5'-end triphospho-guanosine in mRNA + H2O = a 5'-end diphospho-guanosine in mRNA + phosphate
Not balanced or not checked.
Compounds:
- a 5'-end triphospho-guanosine in mRNA (MNXM1091127; rheaG:15677)
- H2O (WATER; mnx:WATER), H2O, charge 0, SMILES [H]O[H]
- a 5'-end diphospho-guanosine in mRNA (MNXM1091129; rheaG:15679)
- phosphate (MNXM9; chebi:43474), HO4P, charge -2, SMILES [H]OP(=O)([O-])[O-]

The same reaction in each source database:
- Rhea 60832: a 5'-end triphospho-guanosine in mRNA + H2O = a 5'-end diphospho-guanosine in mRNA + phosphate + H(+)
